proteasome chaperone 3
KEGG ortholog K11881
Symbol: IRC25, POC3

[Genes in model organisms]
Saccharomyces cerevisiae (budding yeast): IRC25
